Caption: Proposed model on how the WWP-1/UBC-18 complex modulates both stress response and dietary restriction pathways. Upon DR, a signaling cascade is initiated that results in the ubiquitylation of KLF-1 by the WWP-1/UBC-18 E3/E2 complex. KLF-1, together with PHA-4 and SKN-1, launch a transcriptional response that results in increased longevity. In a distinct pathway, environmental stress and/or DR induces WWP-1/UBC-18 complex activity resulting in the ubiquitylation of an unknown substrate that feeds into a DAF-16 dependent signaling pathway, leading to an increased resistance to multiple types of stress as well as increased lifespan with some DR regimens (see text). The dotted line represents a possible interaction of klf-1 and pha-4.
Paper: Fitting WWP-1 in the dietary restriction network. Andrea C Carrano, et al. Cell Cycle. 2015 May 15;14(10):1485-1486. PMC4614107, F1
Pathway figure: Proposed model on how the WWP-1/UBC-18 complex modulates both stress response and dietary restriction pathways
